Organism: Homo sapiens
Assembly: Heterodimer

Components:
CDK4 (Cyclin-dependent kinase 4, UniProt P11802), 1 copy
CCND3 (G1/S-specific cyclin-D3, UniProt P30281), 1 copy

EC: 2.7.11.22
Rhea reactions: RHEA:17989, RHEA:46608
PDB structures: 3g33
ChEMBL targets: CHEMBL3038472
Evidence: physical interaction evidence used in manual assertion (ECO:0000353); intact:EBI-768369

Complex: Cyclin D3-CDK4 complex
Complex Portal accession: CPX-2012

Cyclin-dependent protein kinase complex. Required for G1 to S phase transition of the mitotic cell cycle. Phosphorylation of Rb proteins by cyclin D:CDK4 complexes leads to their partial inactivation which allows transcription of E2F-controlled genes such as cyclin E1, which activates the downstream Cdk2 kinase. Complex formation enables substrate binding to the kinase, leads to a rearrangement of the catalytic site and exposes Thr-172 of CDK4 for phosphorylation and subsequent activation.

Gene Ontology: cyclin D3-CDK4 complex (GO:0097130); cyclin-dependent protein serine/threonine kinase activity (GO:0004693); G1/S transition of mitotic cell cycle (GO:0000082)